Possible Caenorhabditis elegans genes, matched automatically to the figure's text: hif-1, phy-2, egl-9, F22B5.4, nhr-67, nhr-49, fmo-2, hpk-1, acs-2

Caption: The proposed model of how NHR-49 regulates a new hypoxia response parallel to HIF-1. During normoxia, the transcription factor NHR-67 negatively regulates NHR-49. However, during hypoxia, NHR-49 represses nhr-67, and the kinase HPK-1 positively regulates NHR-49, possibly directly or indirectly. This allows NHR-49 to activate its downstream hypoxia response target genes, including fmo-2, acs-2, and autophagy genes, whose induction is required for worm survival to hypoxia. (Figure created with https://biorender.com/, Toronto, ON, Canada).
Paper: Nuclear hormone receptor NHR-49 acts in parallel with HIF-1 to promote hypoxia adaptation in Caenorhabditis elegans. Kelsie RS Doering, et al. eLife. 2022;11:e67911. PMC8959602, F9
Pathway figure: The new NHR-49 hypoxia response pathway and its interaction with HIF-1 signalling
